Spina bifida
Organism: Homo sapiens. WikiPathways WP5150.
Classified as: altered folate metabolic pathway; spina bifida; neural tube defect; folate metabolic pathway; neuroepithelial stem cell

This pathway explains how spina bifida occurs in development. Many genes in the pathway are known risk factors for spina bifida. The shortage of nucleotides in neuroepithelial cells slows the cellular replication leading to a "retarded" neural fold development.

Interactions:
- 5,10-Methylenetetrahydrofolate => THF (catalysed by SHMT1; PMID 24048206)
- 5,10-Methylenetetrahydrofolate => 10-Formyltetrahydrofolate (catalysed by MTHFD1; Rhea 23700; PMID 24048206)
- 5,10-Methylenetetrahydrofolate => 5,10-Methenyltetrahydrofolate (catalysed by MTHFD1; Rhea 22813; PMID 24048206)
- 10-Formyltetrahydrofolate => THF (catalysed by MTHFD1; Rhea 20221; PMID 24048206)
- 5,10-Methenyltetrahydrofolate => 5-Methyltetrahydrofolate (catalysed by MTHFR; Rhea 19817; PMID 24048206, 17470131)
- Tobacco Smoke Pollution is linked to AHCY
- Caffeine is linked to AHCY
- (Cobalamin, 5-Methyltetrahydrofolate) => (THF, Methylcobalamin) (catalysed by MTRR; Rhea 14714; PMID 24048206)
- Methylcobalamin -> Methylcobalamin (dashed line)
- (Homocysteine, Methylcobalamin) => (Methionine, Cobalamin) (catalysed by MTR; PMID 24048206)
- S-Adenosylhomocysteine => Homocysteine (catalysed by (KIAA0828 (AHCYL2), AHCY))
- Homocysteine -> Homocysteine (dashed line)
- (2'-Deoxycytidine 5'-monophosphate(1−) residue, S-Adenosylmethionine) => (5-Methyl dCMP(1−) residue, S-Adenosylhomocysteine) (catalysed by (DNMT1, DNMT3b, DNMT3a); Rhea 10280)
- Folic acid shortage -| Folic acid
- Folic acid -> THF (dashed line)
- Low methionine intake -| Methionine
- Methionine -> Methionine (dashed line)
- Methionine stimulates Protein synthesis (dashed line)
- Methionine => S-Adenosylmethionine (catalysed by (MAT1A, MAT2B))
- Methionine catalyses DNA synthesis (PMID 4001864)
- S-Adenosylmethionine catalyses DNA synthesis (PMID 4001864)
- DNA synthesis stimulates Cell proliferation
- Cell proliferation -| Spina bifida
- Protein synthesis stimulates Cell proliferation
- Alcohol intake -> Ethanol (dashed line)
- Ethanol -| Protein synthesis

Genes and proteins (12): MTR, MTHFR, SHMT1, MTHFD1, MTRR, MAT1A, DNMT1, DNMT3B, AHCYL2, MAT2B, DNMT3A, AHCY

Metabolites: Folic acid, 10-Formyltetrahydrofolate, 5,10-Methenyltetrahydrofolate, THF, Cobalamin, Ethanol, Homocysteine, 5,10-Methylenetetrahydrofolate, Methionine, 2'-Deoxycytidine 5'-monophosphate(1−) residue, Methylcobalamin, 5-Methyl dCMP(1−) residue, 5-Methyltetrahydrofolate, S-Adenosylhomocysteine, S-Adenosylmethionine

Diagram labels: Legend; Gene; conversion; Metabolite; inhibition; catalyzation; Physiological damage; Cellular process or pathway; causation; Disease; stimulation; association; Toxin
Notes on components:
- Alcohol intake: FOODON:00001579 (Other)
Literature for components:
- Protein synthesis: PMID 17470131
- DNMT1: PMID 17389618
- S-Adenosylhomocysteine: PMID 17389618
- S-Adenosylmethionine: PMID 17389618
References:
- Blom HJ et al. (2006) Neural tube defects and folate: case far from closed. Nat Rev Neurosci. PMID 16924261
- Kibar Z et al. (2007) Toward understanding the genetic basis of neural tube defects. Clin Genet. PMID 17470131
- Hazra A et al. (2007) Twenty-four non-synonymous polymorphisms in the one-carbon metabolic pathway and risk of colorectal adenoma in the Nurses' Health Study. Carcinogenesis. PMID 17389618
- Michiel Adriaens et al. One-Carbon metabolism (Homo Sapiens) https://www.wikipathways.org/index.php/Pathway:WP241.
- Sourial NA et al. (1985) Role of S-adenosylmethionine in DNA synthesis and haemopoiesis. Scand J Haematol. PMID 4001864
- Boch J et al. (1996) Synthesis of the osmoprotectant glycine betaine in Bacillus subtilis: characterization of the gbsAB genes. J Bacteriol. PMID 8752328
- Imbard A et al. (2013) Neural tube defects, folic acid and methylation. Int J Environ Res Public Health. PMID 24048206